Regulated operon: sipS
Organism: Bacillus subtilis 168
Source: DBTBS 4.1

Genes
Genes Synonyms Direction Genome position Function COG ID
sipS
- 2432316..2432870 COG0681U

Operon evidence: Northern blotting (1.2 kb and 0.45 kb)
Reference: Azevedo V, et al. (1993), Bolhuis A, et al. (1996), Genbank L09228
Comments: Azevedo found two transcripts, which correspond to the two promoter regions found by Bolhuis.

Promoters

Binding factor Regulation Location Absolute position Binding seq.(cis-element) Experimental evidence
DegU Positive -648:-628 2433527..2433547 GATGTAATGAAAAGGAGATCG Bolhuis A, et al. (1996): DB OV RG NB
Tjalsma H, et al. (1998): OV RG
SigA Promoter -40:+9 2433609..2433657 ACCAAGCTGAGAAACGAACCCAATTAGTATGTAATCAAAATTAAGTAAA Bolhuis A, et al. (1996): PE NB RG
unknown Promoter -49:+7 2433580..2433635 ATTAGTATGTAATCAAAATTAAGTAAACTTTAAAGTAGTACGGGTCATTGGGATTG Bolhuis A, et al. (1996): PE NB RG
unknown Promoter -51:+10 2432890..2432950 CACTTCAATGGTCCTAATGGGATTTTTTTTCGATTCGTGATAACATAAATTGAAGACCGTT Bolhuis A, et al. (1996): PE NB RG

Terminator

Terminator sequence Absolute position Position from stop codon Free energy [kcal/mol] Downstream of
ATCAAGCAGCTTCCCATTGGGGCTGCTTTTTTTATATCTTT
     >>>>>>>>     <<<<<<<<
2432289..2432309
7..27
-13.1
sipS
